Olfr800 (MGI:MGI:3030634)
GO-CAM causal activity model. Organism: Mus musculus.

Annotated activities:
- Or6c210 acts causally upstream of or within G protein-coupled receptor signaling pathway [PMID 14611657]
- Or6c210 acts causally upstream of or within sensory perception of smell [PMID 14611657]
- Or6c210 has olfactory receptor activity [PMID 14611657]
Other statements:
- Or6c210 (located in membrane) [PMID 14611657]